Ortholog: two-component system, NarL family, sensor histidine kinase BarA
KEGG ortholog K07678
Symbol: barA, gacS, varS
EC: 2.7.13.3

Pathways:
* Two-component system (map02020)
* Biofilm formation - Pseudomonas aeruginosa (map02025)
* Biofilm formation - Escherichia coli (map02026)
* Biofilm formation - Vibrio cholerae (map05111)

Functional classification:
* KEGG Orthology (KO) > Brite Hierarchies > Protein families: metabolism > Protein kinases
* KEGG Orthology (KO) > Brite Hierarchies > Protein families: signaling and cellular processes > Two-component system
* Enzymes > 2. Transferases > 2.7  Transferring phosphorus-containing groups > 2.7.13  Protein-histidine kinases > 2.7.13.3  histidine kinase
* Protein kinases > Histidine kinases > NarL family
* Two-component system > NarL family > BarA-UvrY (central carbon metabolism)

Genes in model organisms:
* Escherichia coli K-12 MG1655: barA
* Pseudomonas aeruginosa PAO1: gacS

Cross-references:
* COG: COG0642 COG0784 COG2198 COG2770 COG4999
* GO: 0000155

References:
* Mondragon V et al. pH-dependent activation of the BarA-UvrY two-component system in Escherichia coli. J Bacteriol 188:8303-6 (2006) doi:10.1128/JB.01052-06
